superpathway of (R,R)-butanediol biosynthesis

Source: MetaCyc pathway diagram

Identifier: P125-PWY

Processes:
1. H+ + 2 pyruvate => (S)-2-acetolactate + CO2
   catalysed by: Als; BudB; acetohydroxy-acid synthase (IlvB, IlvN) (needs or is activated by thiamine diphosphate, a flavin, Mg2+) (inhibited by val, ile); AHAS (IlvM, IlvG) (needs or is activated by FAD, thiamine diphosphate) (inhibited by sulfometuron methyl, glyoxylate); AHASI (IlvB, IlvN) (needs or is activated by Mg2+, thiamine diphosphate, FAD) (inhibited by val, 2-oxobutanoate, leu); acetolactate synthase / acetohydroxybutanoate synthase (IlvI, IlvH) (needs or is activated by Mg2+, thiamine diphosphate, FAD) (inhibited by val, leu, sulfometuron methyl, ile); AHAS (IlvB, IlvH) (needs or is activated by FAD, thiamine diphosphate) (inhibited by 3-methyl-2-oxobutanoate, (2R)-2,3-dihydroxy-3-methylbutanoate, leu, val, ile)
2. (S)-2-acetolactate + H+ + A => A(H2) + diacetyl + CO2
3. NADH + diacetyl + H+ => NAD+ + (R)-acetoin
4. (S)-2-acetolactate + H+ => CO2 + (R)-acetoin
   catalysed by: AldB; BudA; AldB (needs or is activated by val, Mn2+, leu, ile, Zn2+)
5. (R)-acetoin + H+ + NADH <=> NAD+ + (R,R)-2,3-butanediol
   catalysed by: (R-acetoin forming)-(R,R)-2,3-butanediol dehydrogenase; YAL060W
